BOC+PTCH1
Organism: Homo sapiens

Ligands in cell-cell communication lists:
1. DHH (Desert hedgehog protein): listed by OmniPath ligrecextra
2. IHH (Indian hedgehog protein): listed by OmniPath ligrecextra
3. SHH (Sonic hedgehog protein): listed by OmniPath ligrecextra